Caption: IPA functional pathway analysis. AurKA functional relationship with other differentially expressed genes observed in melanocytes (FOM78) and in melanoma cell lines (A375 and 526). For each gene the relationship and the expression (red up-regulated; green down-regulated) are shown. Arrows indicate the direction of the relationship.
Paper: Ran signaling in melanoma: implications for the development of alternative therapeutic strategies. Emilia Caputo, et al. Cancer Lett. ;357(1):286-296. PMC4277926, F2
Pathway figure: IPA functional pathway analysis
